# SdaR regulon

Organism: Ralstonia metallidurans CH34
Source: RegPrecise 3
Regulator type: Transcription factor
Size: 2 genes in 1 operons
Method: comparative genomics reconstruction; positions are relative to the first gene's start codon

Regulated operons:
- sdaR-COG579. Site: AAGCTGTCTGACAGCCT at -32 (score 5.9). Genes: sdaR (Rmet_1141): Predicted regulator of D-glucarate/D-galactarate utilization, GntR family; COG579 (Rmet_1140): 2-hydroxyglutarate dehydrogenase.

Biological process: Glucuronate utilization; Glucarate utilization; Galactarate utilization
Regulator family: GntR/Others
Regulator locus tag: Rmet_1141
Regulog: SdaR - Ralstonia
